Left side:
- 1-(10Z-heptadecenoyl)-sn-glycero-3-phosphoethanolamine [1-(10Z-heptadecenoyl)-sn-glycero-3-phosphoethanolamine zwitterion]: CHEBI:149768; formula C22H44NO7P, charge 0; SMILES CCCCCC/C=C\CCCCCCCCC(=O)OC[C@@H](O)COP(=O)([O-])OCC[NH3+]
- hexadecanoyl-CoA [palmitoyl-CoA(4−)]: CHEBI:57379; formula C37H62N7O17P3S, charge -4; SMILES CCCCCCCCCCCCCCCC(=O)SCCNC(=O)CCNC(=O)[C@H](O)C(C)(C)COP(=O)([O-])OP(=O)([O-])OC[C@H]1O[C@@H](n2cnc3c(N)ncnc32)[C@H](O)[C@@H]1OP(=O)([O-])[O-]
Right side:
- 1-(10Z-heptadecenoyl)-2-hexadecanoyl-sn-glycero-3-phosphoethanolamine [1-(10Z-heptadecenoyl)-2-hexadecanoyl-sn-glycero-3-phosphoethanolamine zwitterion]: CHEBI:156345; formula C38H74NO8P, charge 0; SMILES CCCCCC/C=C\CCCCCCCCC(=O)OC[C@H](COP(=O)([O-])OCC[NH3+])OC(=O)CCCCCCCCCCCCCCC
- CoA [coenzyme A(4−)]: CHEBI:57287; formula C21H32N7O16P3S, charge -4; SMILES CC(C)(COP(=O)([O-])OP(=O)([O-])OC[C@H]1O[C@@H](n2cnc3c(N)ncnc32)[C@H](O)[C@@H]1OP(=O)([O-])[O-])[C@@H](O)C(=O)NCCC(=O)NCCS
Reaction SMILES (left to right): CCCCCC/C=C\CCCCCCCCC(=O)OC[C@@H](O)COP(=O)([O-])OCC[NH3+].CCCCCCCCCCCCCCCC(=O)SCCNC(=O)CCNC(=O)[C@H](O)C(C)(C)COP(=O)([O-])OP(=O)([O-])OC[C@H]1O[C@@H](N2C=NC3=C2N=CN=C3N)[C@H](O)[C@@H]1OP(=O)([O-])[O-]>>CCCCCC/C=C\CCCCCCCCC(=O)OC[C@H](COP(=O)([O-])OCC[NH3+])OC(=O)CCCCCCCCCCCCCCC.CC(C)(COP(=O)([O-])OP(=O)([O-])OC[C@H]1O[C@@H](N2C=NC3=C2N=CN=C3N)[C@H](O)[C@@H]1OP(=O)([O-])[O-])[C@@H](O)C(=O)NCCC(=O)NCCS
Status: approved, chemically balanced.

Enzymes curated in Swiss-Prot (2 proteins, 2 organisms):
- Mus musculus (Mouse): Mboat1, Membrane-bound glycerophospholipid O-acyltransferase 1 (Q8BH98; physiological direction left-to-right; experimental; PMID:27048541)
- Homo sapiens (Human): MBOAT1, Membrane-bound glycerophospholipid O-acyltransferase 1 (Q6ZNC8; physiological direction left-to-right; by similarity)

Literature: PMID:27048541

These participants make up RHEA:65128: 1-(10Z-heptadecenoyl)-sn-glycero-3-phosphoethanolamine + hexadecanoyl-CoA = 1-(10Z-heptadecenoyl)-2-hexadecanoyl-sn-glycero-3-phosphoethanolamine + CoA
